Structural basis of FANCD2 deubiquitination by USP1-UAF1.
Source: Biofactoid, through Pathway Commons. Organism: Homo sapiens.
These relations were computed from reaction records, so a cited paper may support only one of the underlying steps.

Binary relations derived from the pathway's reactions:
- Found in complexes with one another: FANCD2, FANCI [PMID 14681455, 19965384, 24773018, 27097374, 32269332].
- Found in complexes with one another: USP1, WDR48 [PMID 18082604, 19075014, 27097374].
- FANCD2 interacts with USP1 [PMID 15694335, 18082604, 27986371, 30456385, 31253762, 32510829 and 2 more]; WDR48 [PMID 35831314].
- FANCI interacts with USP1 [PMID 27986371, 30456385, 32510829, 36385258]; WDR48 [PMID 21896657, 27239033, 35703356, 35831314].

Genes (4): FANCD2, FANCI, USP1, WDR48